creatinine degradation I in Acinetobacter baylyi ADP1
Subsystem of OptFlux repository model iAbaylyiV4, a genome-scale metabolic model of Acinetobacter baylyi ADP1. It holds 1 reaction and 4 genes.
The model file names no subsystems; reactions are grouped by the subsystem or pathway that their identifiers have in BiGG, VMH, KEGG or MetaCyc, so a group may be only a fragment of its pathway.

1. sarcosine oxidase
   o2 + h2o + sarcosine => formaldehyde + glycine + h2o2  (cytosol)
   Genes: ACIAD_RS11580 and ACIAD_RS11585 and ACIAD_RS11590 and ACIAD_RS11595